Increase, Inflammation leads to Increase, Transforming growth factor-beta signaling
Key event relationship 3860, AOP-Wiki
Upstream event: Increase, Inflammation
Downstream event: Increase, Transforming growth factor-beta signaling

Part of:
- Activation of Transient Receptor Potential A1 (TRPA1) Leading to Pulmonary Fibrosis (AOP 655)